agtpbp1 (ZFIN:ZDB-GENE-081104-267)
Organism: Danio rerio
Type: Gene Ontology causal activity model

Annotated activities:
- agtpbp1 acts causally upstream of or within T cell differentiation in thymus [PMID 26161877]
- agtpbp1 acts causally upstream of or within chordate embryonic development [PMID 24022483]